microRNA: hsa-miR-5589-3p
Species: Mus musculus
Database: miRTarBase
Content: experimentally tested microRNA to target interactions; genes are those of the organism named

Weak evidence from HITS-CLIP聽, PMID 24038734 (1):
- Wars1 (tryptophanyl-tRNA synthetase1)
